An enzyme

[Reaction]
[lipoyl-carrier protein]-N6-[(R)-lipoyl]-L-lysine + NAD+ + H2O = [lipoyl-carrier protein]-L-lysine + 2''-O-lipoyl-ADP-D-ribose + nicotinamide

[Reactions in KEGG]
Enzyme N6-(lipoyl)lysine + NAD+ + H2O <=> [Lipoyl-carrier protein]-L-lysine + 2''-O-Lipoyl-ADP-D-ribose + Nicotinamide (R13186)

[Substrates]
[lipoyl-carrier protein]-N6-[(R)-lipoyl]-L-lysine; NAD+; H2O

[Products]
[lipoyl-carrier protein]-L-lysine; 2''-O-lipoyl-ADP-D-ribose; nicotinamide

The enzyme described above: NAD-dependent lipoamidase
EC 2.3.1.313
Class: Transferases > Acyltransferases > Transferring groups other than aminoacyl groups
Systematic name: [lipoyl-carrier protein]-N6-[(R)-lipoyl]-L-lysine:NAD+ lipoyltranferase (NAD+-hydrolysing; 2''-O-lipoyl-ADP-D-ribose-forming)
Also called: SIRT4; srtN (gene name); cobB (gene name)

[Comment]
The enzyme, a member of the sirtuin family, removes the lipoyl group from the dihydrolipoamide acyltransferase (E2) component of 2-oxo acid dehydrogenase complexes such as EC 1.2.1.104, pyruvate dehydrogenase system. The enzyme often has additional activities and can remove other modifications of lysine residues such as acetyl and biotinyl groups. cf. EC 3.5.1.138, lipoamidase.

[Orthologs]
NAD-dependent protein deacetylase/lipoamidase (cobB, srtN, K12410): E. coli cobB
NAD-dependent protein deacetylase/lipoamidase sirtuin 4 (SIRT4, SIR2L4, K11414): human SIRT4; Arabidopsis SRT2

[History]
EC 2.3.1.313 created 2023

[References]
Mathias RA et al. Sirtuin 4 is a lipoamidase regulating pyruvate dehydrogenase complex activity. Cell 159:1615-25 (2014) PMID:25525879
Rowland EA et al. Sirtuin Lipoamidase Activity Is Conserved in Bacteria as a Regulator of Metabolic Enzyme Complexes. mBio 8:e01096-17 (2017) PMID:28900027
Betsinger CN and Cristea IM. Mitochondrial Function, Metabolic Regulation, and Human Disease Viewed through the Prism of Sirtuin 4 (SIRT4) Functions. J Proteome Res 18:1929-1938 (2019) PMID:30913880
